Imbalanced expression/ activity of RAD18 and Y-family DNA polymerases dictates choice of TLS polymerases and can influence replication fidelity and genome stability
Diverse roles of RAD18 and Y-family DNA polymerases in tumorigenesis. Yang Yang, et al. Cell Cycle. 2018;17(7):833-843. PMC6056224, F1

Imbalanced expression/ activity of RAD18 and Y-family DNA polymerases dictates choice of TLS polymerases and can influence replication fidelity and genome stability. (A) In normal cells TLS polymerases are activated sparingly and used selectively to minimize error-prone DNA synthesis and ensure genome stability. (B) In XPV cells lacking functional Polh, compensatory bypass of Polh-cognate lesions by inappropriate DNA polymerases leads to mutagenesis. (C) In many cancer cells RAD18 is expressed at high levels (sometimes owing to stabilization by its binding partner MAGE-A4), leading to increased TLS pathway activation. It is not known whether all Y-family DNA polymerases are equally dependent on RAD18 for activation. Differential activation of Y-family TLS polymerases by over-active RAD18 would constitute a mechanism of imbalance and altered TLS. (D) Over-expression or reduced expression of individual TLS polymerases has been reported in many cancers and represents another mechanism of TLS pathway imbalance and mutagenesis.

Candidate Homo sapiens genes, from OCR of the figure and alias matching: POLN, RAD18, MAGEA4, POLI, REV1, POLK
Candidate Mus musculus genes, from OCR of the figure and alias matching: Poln, Rad18, Poli, Rev1, Polk
